# References for The Pore-forming Guanosine-Bile Acid Conjugate (GBC) Family (TC 1.D.18)

Ma, L., M. Melegari, M. Colombini, and J.T. Davis (2008). Large and stable transmembrane pores from guanosine-bile acid conjugates. J Am Chem Soc 130: 2938-9.